RHEA:79595: 17-dehydropreakuammicine hydrate = akuammicine + formate + H(+)

Left side:
- 17-dehydropreakuammicine hydrate [17-dehydropreakuammicine hydrate(1+)]: CHEBI:230472; formula C21H25N2O4, charge 1; SMILES C/C=C1/C[NH+]2CC[C@@]34C(=Nc5ccccc53)[C@](C(=O)OC)(C(O)O)[C@H]1C[C@H]24
Right side:
- akuammicine [akuammicine(1+)]: CHEBI:142754; formula C20H23N2O2, charge 1; SMILES C/C=C1/C[NH+]2CC[C@]34C(=C(C(=O)OC)[C@H]1C[C@H]23)Nc1ccccc14
- formate: CHEBI:15740; formula CHO2, charge -1; SMILES O=C[O-]
- H(+) [hydron]: CHEBI:15378; formula H, charge 1; SMILES [H+]
Reaction SMILES (left to right): [H][C@@]12C[C@@H]3[NH+](CC[C@@]34C3=C(C=CC=C3)/N=C\4[C@]1(C(=O)OC)C(O)O)C/C2=C/C>>[H][C@@]12C[C@@H]3[NH+](CC[C@@]34C3=CC=CC=C3N/C4=C/1C(=O)OC)C/C2=C/C.[H]C(=O)[O-].[H+]
Status: approved, chemically balanced.
Cross-references: MetaCyc RXN-19987; KEGG R13331
Comment: RHEA:79595 part of RHEA:58520 This reaction can occur spontaneously.

Literature: PMID:29511102
